Cytochrome o ubiquinol oxidase subunit 3 (cyoC, b0430, UniProt P0ABJ3); also called Cytochrome o ubiquinol oxidase subunit III, Ubiquinol oxidase chain C

Organism: Escherichia coli K-12 MG1655
Location: Cell inner membrane; Multi-pass membrane protein
General function: Involved in heme-copper terminal oxidase activity
Specific function: Cytochrome o terminal oxidase complex is the component of the aerobic respiratory chain of E.coli that predominates when cells are grown at high aeration

Metabolites:
Hydrogen ion; Oxygen; Ubiquinol-1; Ubiquinol-8; Ubiquinone-1; Ubiquinone-8; Water

Gene Ontology:
Component: cell part; membrane; plasma membrane
Function: catalytic activity; cytochrome-c oxidase activity; heme-copper terminal oxidase activity; oxidoreductase activity; oxidoreductase activity, acting on diphenols and related substances as donors; oxidoreductase activity, acting on diphenols and related substances as donors, oxygen as acceptor
Process: cellular metabolic process; electron transport chain; generation of precursor metabolites and energy; metabolic process; mitochondrial electron transport, cytochrome c to oxygen; oxidation reduction; respiratory electron transport chain

References:
PMID 11017202, PMID 9278503, PMID 2165491, PMID 2162835, PMID 2168206, PMID 15919996, PMID 16738553